Caption: Mechanism of small nucleic acid drugs. ASO: After entering hepatocytes, ASOs (gapmer design) can bind to target mRNA with high affinity both in the nucleus and cytoplasm, forming ASO-mRNA complexes and recruiting RNase H to cleave and degrade the target mRNA. siRNA: siRNAs are derived from artificial synthesis or transcribed dsRNA, which are processed by Dicer. The processed siRNAs are loaded into RISC, where the passenger strand is discarded and the guide strand guides the active RISC to the target mRNA, binding complementarily to it, leading to the cleavage and degradation of the target mRNA. miRNA: Mature miRNA is formed by processing pri-miRNA through a series of complexes, such as Drosha, Exportin5, and Dicer. Similar to siRNA, miRNA is loaded into the RISC, where the guide strand binds partially complementary to target mRNA, ultimately leading to translation repression or cleavage and degradation of the target mRNA. Exogenous miRNA mimics can affect target mRNA through the same pathway as endogenous miRNA. Abbreviations: ASO, antisense oligonucleotide; siRNA, small interfering RNA; miRNA, microRNA; dsRNA, double-stranded RNA; Pri-miRNA, primary miRNA; Pre-miRNA, precursor miRNA; AGO, Argonaute; RISC, RNA induced silencing complex; TRBP, transactivating response RNA-binding protein; AAAA, poly-adenosine tail. Illustration created by authors using BioRender.com
Paper: Small nucleic acid drugs-the dawn of functional cure of chronic hepatitis B. Lu Zhang, et al. Front Pharmacol. 2025;16(NA). PMC12511008, F2
Pathway figure: Small nucleic acid drugs
